Relations between molecules in a Homo sapiens pathway from PathBank.
Pathway Commons derived these pairs by rule from the database's reactions. Any PMIDs belong to those reactions, and may not test the pair.

- Found in complexes with one another: EPO, EPOR, JAK2, PLCG1, PTPN6 [PMID 9774108, 12039028, 15541651, 15561601, 15752978].
- Found in complexes with one another: GRB2, SHC1, SOS1 [PMID 7556090, 8112292, 9489702, 9716598, 11071869, 11377828 and 7 more].
- Found in complexes with one another: FOS, JUN [PMID 7816143, 8628277, 9334186, 9443941, 9510247, 9732876 and 8 more].
- ELK1 interacts with MAPK3 [PMID 8208531, 8586671, 9020136, 9130707, 9155018, 9235954 and 10 more].
- EPO interacts with EPOR [PMID 8662939, 9030560, 9774108, 9808045, 10318834, 10388848 and 4 more]; JAK2, PLCG1, PTPN6, SHC1, STAT5A.
- EPOR interacts with JAK2 [PMID 8343951, 11779507, 14982882]; PLCG1 [PMID 15329338, 15644415]; PTPN6 [PMID 7228577, 7528537, 7528577, 7889566]; SHC1 [PMID 8400282]; STAT5A [PMID 8977232, 10374881, 15644415].
- FOS interacts with MAPK8.
- GRB2 interacts with SHC1 [PMID 7505797, 7514169, 7515480, 7516467, 7524086, 7529871 and 115 more].
- HRAS interacts with RAF1 [PMID 7523381, 7862125, 7969158, 8332187, 8332195, 8530446 and 49 more].
- JAK2 interacts with PLCG1 [PMID 14978237, 17474147]; PTPN6 [PMID 8943354, 10772872]; SHC1 [PMID 7535773, 7628388, 8808687, 9126968, 9484913]; STAT5A [PMID 7925280, 9047382, 9575217, 10770492, 34197875].
- JUN interacts with MAPK8 [PMID 7527398, 8001819, 8137421, 8586671, 8621542, 8654373 and 78 more].
- MAP2K1 interacts with MAPK3 [PMID 8226933, 8626767, 9006895, 9733512, 10748187, 11134045 and 4 more]; RAF1 [PMID 1326789, 7527398, 8413257, 8621729, 9311917, 9677429 and 28 more].
- PLCG1 interacts with PTPN6 [PMID 27221712]; SHC1 [PMID 8662733, 10652211]; STAT5A.
- PTPN6 interacts with SHC1 [PMID 8541543]; STAT5A.
- SHC1 interacts with SOS1 [PMID 7520523, 7559490, 7760801, 8021500, 8235613, 8490966 and 16 more].

Genes (17): ELK1, EPO, EPOR, FOS, GRB2, HRAS, JAK2, JUN, MAP2K1, MAPK3, MAPK8, PLCG1, PTPN6, RAF1, SHC1, SOS1, STAT5A

Pathway: EPO Signaling Pathway